G cgb00525 in Corynebacterium glutamicum ATCC 13032
Subsystem of iCBG21FR (BioModels MODEL2102050001), a genome-scale metabolic model of Corynebacterium glutamicum ATCC 13032. It holds 2 reactions and 3 genes.

reaction | equation | compartment | EC | gene rule | PMID
Glucose-1-phosphate thymidylyltransferase | H+ + DTTP + D-Glucose 1-phosphate => DTDPglucose + Diphosphate | cytosol | 2.7.7.24 | lcl_NC_006958_1_prot_WP_011013572_1_327 | -
DTDPglucose 4,6-dehydratase | DTDPglucose => H2O + DTDP-4-dehydro-6-deoxy-D-glucose | cytosol | 4.2.1.46 | lcl_NC_006958_1_prot_WP_011013466_1_199 or lcl_NC_006958_1_prot_WP_011013574_1_329 | -